Pathway figure: Classical Angiogenic Signaling Pathways and Novel Anti-Angiogenic Strategies for Colorectal Cancer
Paper: Classical Angiogenic Signaling Pathways and Novel Anti-Angiogenic Strategies for Colorectal Cancer. Mengyuan Cao, et al. Curr Issues Mol Biol. 2022 Oct;44(10):4447-4471. PMC9601273, F1
Candidate Homo sapiens genes, from OCR of the figure and alias matching: CCL19, CCR7, VEGFA, SRC, SRCIN1

Caption: Regulation of angiogenesis via the VEGF signaling pathway in CRC. As monoclonal antibodies to VEGFA or VEGFR2, bevacizumab, aflibercept, and ramucirumab can inhibit angiogenesis in CRC by binding to their corresponding molecules. The chemokine CCL19 can promote miR-206 to inhibit VEGFA in a CCR7-dependent manner. MiR-181a and miR-590-5p inhibit the expression of related target molecules by binding to the target 3’-UTR. These processes can affect the expression of VEGFA. 4’-HW can block PI3K and AKT phosphorylation and inhibit VEGFA expression. The compounds Tan IIA and 5,6-dehyprocarivaine can also affect the increase in VEGFA.
